Predicted human protein complexes, hu.MAP 2.0, confidence level 4 of 5 (1 is the highest)

Complex 01150: INTS6L, CSTF1, CSTF2
Complex 01151: ACOT13, VPS45, STX16
Complex 01156: RPL28, H1-2, H1-3, H2AX
Complex 01159: ABCF2, PRMT1
Complex 01166: RNF138, OR51M1, TSPYL4, NAP1L5, PDCD2L
Complex 01168: GNPNAT1, ASPSCR1, NSFL1C, FGGY, VCF1
Complex 01169: ADGRG5, TMEM9B, CLCN5, CLCN3
Complex 01173: ITGB3BP, CENPT, CENPK, CENPN, CENPO, CENPI, CENPP, CENPH, CENPU, CENPQ
Complex 01175: PPP1R3B, PPP1R3D
Complex 01176: ALDH4A1, ALDH8A1, ALDH1B1, ALDH6A1, LGALS3, LYPLA2, SHMT2, PHGDH, ALDH2, MDH1, UFM1, PRCP, ABAT, PEPD, OAT, GAA, ME2, ME1
Complex 01178: TWIST2, TCF24, TCF4, ID4, ID3
Complex 01181: CPSF4L, CCNG1
Complex 01183: DYNC2I1, DYNLT2B, ABHD17B, DYNLRB1, DYNC2I2, ABHD17A, DYNLT1, CLMN
Complex 01184: FBXO11, SCML4
Complex 01185: ZGPAT, BEST1
Complex 01187: GOLIM4, KIF5C, ZFPL1, SYNE4, FZD6
Complex 01188: PDHA2, PDK4, PDK3, PDK1, PDK2
Complex 01191: KIF1C, KIF1B
Complex 01192: PCDHGA11, TMEM30B, IGDCC4, SGCE, CA12
Complex 01194: CYP2C19, CYP2C18, TMEM260, CYP2C9
Complex 01195: TNKS1BP1, GPBP1L1, CNOT11, CNOT6L, CNOT10, NANOS2, CNOT6, CNOT1, CNOT2, RIBC1, CNOT7, CNOT9, CNOT8, CNOT3, TOB2, FHL2, BTG3, TOB1, OBI1
Complex 01198: CDKN2D, CDKN2B, CDK6
Complex 01199: SERPINB7, RUFY2, RUFY1
Complex 01204: UBE2E3, UBE2D3, UBE2E2, UBE2D4, RNF25, USP15
Complex 01206: TOM1L2, CAP2, ACLY
Complex 01207: SPATA1, SCYL2, WNK2
Complex 01209: C6orf226, PEX13, ACAA1, PHYH, PEX7
Complex 01213: SPSB2, RNF41, TTC1
Complex 01214: FAM209A, UBASH3B, RCHY1
Complex 01220: TMEM184B, SNIP1, WSB2, REN
Complex 01222: NUDT13, HKDC1, HK1, HK3, HK2
Complex 01224: CTTNBP2NL, FGFR1OP2, STRIP1, SIKE1, SLMAP, STRN4, STRN3, MOB4, STRN
Complex 01226: TSGA10IP, NAA16, NAA11, NAA10, NAA15, NAA50, RIN2, MANF, HYPK
Complex 01230: CNPY2, FXR2, GCSH
Complex 01244: BRINP3, STIM2
Complex 01245: ZNF644, ZNF462, XAGE2, EHMT1, XAGE3, EHMT2, WIZ
Complex 01246: EEF1E1, DARS1, KARS1, QARS1, AIMP1, SDCBP, MARS1, IARS1, EPRS1, LARS1, AIMP2, RARS1, QARS
Complex 01247: FAM149B1, TBC1D32, CFAP20, SFSWAP, RABEPK
Complex 01251: CSNK2A1, CSNK2B
Complex 01256: PARP2, APLF, HLTF, H3-2